Bivalirudin (adrenocorticotropin)

Organism: not recorded
Copies in the complex: 20

Function:
Corticotropin (ACTH or adrenocorticotropic hormone) is a polypeptide hormone produced and secreted by the pituitary gland. It is an important player in the hypothalamic-pituitary-adrenal axis.

Regulation:
Bivalirudin inhibits (-) Thrombin